L-methionine biosynthesis via salvage pathway in Salmonella paratyphi A (strain ATCC 9150 / SARB42)

Class: Amino-acid biosynthesis

Sub-pathway: S-methyl-5-thio-alpha-D-ribose 1-phosphate from S-methyl-5'-thioadenosine (hydrolase route)
Step 1 of 2: 5'-methylthioadenosine/S-adenosylhomocysteine nucleosidase, gene mtnN (SPA0213), UniProt Q5PD46, EC 3.2.2.9
  S-adenosyl-L-homocysteine + H2O = S-(5-deoxy-D-ribos-5-yl)-L-homocysteine + adenine [RHEA:17805]
  S-methyl-5'-thioadenosine + H2O = 5-(methylsulfanyl)-D-ribose + adenine [RHEA:13617]
  5'-deoxyadenosine + H2O => 5-deoxy-D-ribose + adenine [RHEA:29859]
  Evidence for the pathway: by sequence model
